Correlation Between the Evolution of Somatic Alterations During Lymphatic Metastasis and Clinical Outcome in Penile Squamous Cell Carcinoma
Correlation Between the Evolution of Somatic Alterations During Lymphatic Metastasis and Clinical Outcome in Penile Squamous Cell Carcinoma. Jian Cao, et al. Front Oncol. 2021;11:641869. PMC8207884, F4

Comparison of somatic alterations between LNM subgroups in signaling pathway level. Mutation frequencies of genes in (A) TP53 pathway, (B) RTK-RAS pathway, (C) cell cycle pathway, (D) NRF2 pathway and (E) PI3K pathway were labeled with LNM negative on the left and LNM positive on the right. Oncogenes were filled with red color and tumor suppressor genes were filled with blue.

Text mining of the figure suggests these Homo sapiens genes: TP53, ATM, APP, RICTOR, ALK, KRAS, PTEN, TSC1, MTOR, SOST, HRAS, ARAF, KIT, NRK
